RHEA:34039: neamine transaminase

Enzyme classification: EC 2.6.1.93, neamine transaminase
Equation: neamine + 2-oxoglutarate = 6'-oxoparomamine + L-glutamate
Left side:
- neamine [neamine(4+)]: CHEBI:65076; formula C12H30N4O6, charge 4; SMILES [NH3+]C[C@H]1O[C@H](O[C@H]2[C@H](O)[C@@H](O)[C@H]([NH3+])C[C@@H]2[NH3+])[C@H]([NH3+])[C@@H](O)[C@@H]1O
- 2-oxoglutarate [2-oxoglutarate(2−)]: CHEBI:16810; formula C5H4O5, charge -2; SMILES O=C([O-])CCC(=O)C(=O)[O-]
Right side:
- 6'-oxoparomamine [6'-oxoparomamine(3+)]: CHEBI:65016; formula C12H26N3O7, charge 3; SMILES [NH3+][C@H]1[C@@H](O[C@H]2[C@H](O)[C@@H](O)[C@H]([NH3+])C[C@@H]2[NH3+])O[C@H](C=O)[C@@H](O)[C@@H]1O
- L-glutamate [L-glutamate(1−)]: CHEBI:29985; formula C5H8NO4, charge -1; SMILES [NH3+][C@@H](CCC(=O)[O-])C(=O)[O-]
Reaction SMILES (left to right): [NH3+]C[C@H]1O[C@H](O[C@H]2[C@H](O)[C@@H](O)[C@H]([NH3+])C[C@@H]2[NH3+])[C@H]([NH3+])[C@@H](O)[C@@H]1O.O=C([O-])CCC(=O)C(=O)[O-]>>[NH3+][C@H]1[C@@H](O[C@H]2[C@H](O)[C@@H](O)[C@H]([NH3+])C[C@@H]2[NH3+])O[C@H](C=O)[C@@H](O)[C@@H]1O.[NH3+][C@@H](CCC(=O)[O-])C(=O)[O-]
Status: approved, chemically balanced.
Cross-references: KEGG R08897; MetaCyc RXN-13146

Enzymes curated in Swiss-Prot (3 proteins, 3 organisms):
- Niallia circulans (Bacillus circulans): btrB, Neamine transaminase BtrB (Q4H4F5; experimental; PMID:17206729)
- Streptomyces fradiae (Streptomyces roseoflavus): neoN, Neamine transaminase NeoN (Q53U08; experimental; PMID:17206729)
- Streptomyces kanamyceticus: kacL, 2'-deamino-2'-hydroxyneamine transaminase (Q6L741; experimental; PMID:21983602)

Literature: PMID:21689223, PMID:17206729, PMID:21983602
